Nucleoli rim;Nucleoplasm
Organism: Homo sapiens
Source: HPA subcellular, main location

Members (4):
1. CENPH, GON7, H1-2, PHF2